Pathway figure: Connective tissue growth factor: Role in trabecular meshwork remodeling and intraocular pressure lowering
Paper: Connective tissue growth factor: Role in trabecular meshwork remodeling and intraocular pressure lowering. Mohammad Daniel Shafiq Hassan, et al. Exp Biol Med (Maywood). 2023 Aug;248(16):1425-1436. PMC10657592, F1
Text mining of the figure suggests these Homo sapiens genes: SMAD4, SMAD2, SMAD3, SMAD7, TRAF6, GRB2, RAC1, EGF, LPA

Caption: (A) TGF-β signaling via SMAD-dependent and SMAD-independent pathways to regulate CTGF-mediated ECM production. TGF-β signaling is initiated by binding of the ligand with the receptors. In SMAD pathway, the activated receptors phosphorylate SMAD 2 and SMAD 3 together with SMAD 4 to promote CTGF expression. SMAD 7 acts as inhibitory mediator for further stimulation of SMAD signaling. In SMAD-independent pathway, TGF-β activates MAP3K at scaffold protein, JNK-interacting protein-1, which facilitates the activation of MAP2K and JNK MAPK. JNK can also be activated by TAK1 upon polyubiquitylation with TRAF6 at the ligand-bound TGF-βR. Binding of the TGF-βR causing autophosphorylation of tyrosine residues recruits Shc and Grb2. The Shc-Grb2 complex binds to SOS that activates Rac1 and Ras GTPases. Rac1 activates Raf to phosphorylate MKK3/6 and stimulate p38. Ras activates Raf to phosphorylate MEK1 which stimulates ERK1/2. TGF-βR also activates ROCK signaling leading to phosphorylation of JNK and p38. The activation of these MAPK signaling molecules JNK, p38, and ERK1/2 induces the expression of CTGF for ECM synthesis. YAP/TAZ involves binding with the SMAD 2/3/4 complex and directly translocates into the nucleus. The siRNA inhibits the transcription of CTGF gene. The transcription of CTGF gene promotes the CTGF protein synthesis and secretes extracellularly. TGF-β: transforming growth factor β; TGF-βR: TGF-c receptor; SMAD: suppressor of mothers against decapentaplegic; MAP: mitogen-activated protein; MAPK: mitogen-activated protein kinase; JNK: c-Jun amino terminal kinase; TRAF6: tumor necrosis factor: TNF receptor–associated factor 6; TAK1: TGF-β-associated kinase 1; Shc: Src homology domain 2–containing protein; Grb2: growth factor receptor–binding protein 2; SOS: son of sevenless; GTP: guanosine triphosphate; MKK3/6: MAP kinase kinase 3/6; ERK: extracellular signal–regulated kinases; MEK1: MAP/ERK kinase 1; ROCK: RhoA/Rho-associated protein kinase; YAP/TAZ: yes-associated protein 1/transcriptional co-activator with PDZ-binding motif; siRNA: short-interfering RNA; CTGF: connective tissue growth factor. (B) Schematic representation of CTGF protein structure showing four structurally distinct domains and the proteins or growth factors that interact with specific domain. IGFBP: insulin-like growth factor–binding protein; vWC: von Willebrand factor type C; TSP: thrombospondin-1; CT: C-terminal cystine knot; IGF: insulin-like growth factor; TGF-β: transforming growth factor-β; BMP: bone morphogenetic protein; VEGF: vascular endothelial growth factor; LRP: lipoprotein receptor–related protein; HSPGs: heparan sulfate proteoglycans; EGF: epidermal growth factor; ET1: endothelin 1; LPA: lysophosphatidic acid; FN: fibronectin. Created with BioRender.com.Pointed black arrows refer to stimulatory and red blunt arrows refer to inhibitory.
